An enzyme

Reaction
- (1) protein-Nomega-(ADP-D-ribosyl)-L-arginine + H2O = ADP-D-ribose + protein-L-arginine
- (2) Nomega-(ADP-D-ribosyl)-L-arginine + H2O = ADP-D-ribose + L-arginine

Reactions in KEGG
- Protein-omega-N-(ADP-D-ribosyl)-L-arginine + H2O <=> ADP-ribose + Protein-L-arginine (R07626)
- N(omega)-(ADP-D-ribosyl)-L-arginine + H2O <=> L-Arginine + ADP-ribose (R01886)

Substrates
- protein-Nomega-(ADP-D-ribosyl)-L-arginine; H2O; Nomega-(ADP-D-ribosyl)-L-arginine

Products
- ADP-D-ribose; protein-L-arginine; L-arginine

Name of this enzyme: [protein ADP-ribosylarginine] hydrolase
EC 3.2.2.19
Class: Hydrolases > Glycosylases > Hydrolysing N-glycosyl compounds
Systematic name: protein-Nomega-(ADP-D-ribosyl)-L-arginine ADP-ribosylhydrolase
Also called: ADP-ribose-L-arginine cleavage enzyme; ADP-ribosylarginine hydrolase; Nomega-(ADP-D-ribosyl)-L-arginine ADP-ribosylhydrolase; protein-omega-N-(ADP-D-ribosyl)-L-arginine ADP-ribosylhydrolase

Comment
- The enzyme will remove ADP-D-ribose from arginine residues in ADP-ribosylated proteins.

Orthologs
- ADP-ribosylarginine hydrolase (ADPRH, K01245): human ADPRH
- [protein ADP-ribosylarginine] hydrolase (K01249)

History
- EC 3.2.2.19 created 1989, modified 2004

References
- Moss J et al. Reversibility of arginine-specific mono(ADP-ribosyl)ation: identification in erythrocytes of an ADP-ribose-L-arginine cleavage enzyme. Proc Natl Acad Sci U S A 82:5603-7 (1985) PMID:2994036
- Moss J et al. Molecular and immunological characterization of ADP-ribosylarginine hydrolases. J Biol Chem 267:10481-8 (1992) PMID:1375222
- Konczalik P and Moss J. Identification of critical, conserved vicinal aspartate residues in mammalian and bacterial ADP-ribosylarginine hydrolases. J Biol Chem 274:16736-40 (1999) PMID:10358013
- Takada T et al. Cloning and site-directed mutagenesis of human ADP-ribosylarginine hydrolase. J Biol Chem 268:17837-43 (1993) PMID:8349667
- Ohno T et al. Detection of arginine-ADP-ribosylated protein using recombinant ADP-ribosylarginine hydrolase. Anal Biochem 231:115-22 (1995) PMID:8678289
